MNXR100372: Geobacter metallireducens Lipid A (variant 1) 3-O-deacetylase (n-C14:0) (extracellular membrane)

Reaction: 4-Amino-4-deoxy-L-arabinose modified core oligosaccharide lipid A (G. metallireducens, variant 1) (MNXM146508) + H2O (WATER) = 3-hydroxy tetradecanoate (n-C14:0) (MNXM146921) + 4-Amino-4-deoxy-L-arabinose modified core oligosaccharide lipid B (G. metallireducens, variant 1) (MNXM147821)
Not balanced or not checked.
Compounds:
- 4-Amino-4-deoxy-L-arabinose modified core oligosaccharide lipid A (G. metallireducens, variant 1) (MNXM146508; biggM:gm1lipa)
- H2O (WATER; mnx:WATER), H2O, charge 0, SMILES [H]O[H]
- 3-hydroxy tetradecanoate (n-C14:0) (MNXM146921; biggM:3httdca)
- 4-Amino-4-deoxy-L-arabinose modified core oligosaccharide lipid B (G. metallireducens, variant 1) (MNXM147821; biggM:gm1lipb)

The same reaction in each source database:
- BiGG GM1LIPA3ODAex (Geobacter metallireducens Lipid A (variant 1) 3-O-deacetylase (n-C14:0) (extracellular membrane)): H+ + 3-hydroxy tetradecanoate (n-C14:0) + 4-Amino-4-deoxy-L-arabinose modified core oligosaccharide lipid B (G. metallireducens, variant 1) = H2O H2O + 4-Amino-4-deoxy-L-arabinose modified core oligosaccharide lipid A (G. metallireducens, variant 1)
